Pathway: 7,8-dihydroneopterin triphosphate biosynthesis
Organism: Synechococcus elongatus (strain ATCC 33912 / PCC 7942 / FACHB-805) (Anacystis nidulans R2)

Class: Cofactor biosynthesis

Sub-pathway: 7,8-dihydroneopterin triphosphate from GTP
Step 1 of 1: GTP cyclohydrolase 1, gene folE (Synpcc7942_1597), UniProt Q54769, EC 3.5.4.16
  GTP + H2O = 7,8-dihydroneopterin 3'-triphosphate + formate + H(+) [RHEA:17473]
